Complex: Glycine receptor complex, GLRA3-GLRB
Organism: Homo sapiens
Complex Portal accession: CPX-7845
Assembly: Heteropentamer

Ligand-gated chloride channel, the activation of which results in a chloride ion flow across the membrane regulated by the chloride ion equilibrium potential. This induces membrane hyperpolarization which, in turn, inhibits neuronal activity.

Gene Ontology: glycinergic synapse (GO:0098690); glycine-gated chloride channel complex (GO:0016935); chloride transmembrane transport (GO:1902476); extracellularly glycine-gated chloride channel activity (GO:0016934); glycine binding (GO:0016594)

Components:
GLRA3 (Glycine receptor subunit alpha-3, UniProt O75311), 4 copies
GLRB (Glycine receptor subunit beta, UniProt P48167), 1 copy

Ligands: Glycine (CHEBI:15428)
Rhea reactions: RHEA:29823
Reactome: R-HSA-9676814
ChEMBL targets: CHEMBL4106144
Evidence: biological system reconstruction evidence based on paralogy evidence used in manual assertion (ECO:0005546)
References: PMID 36016557, PMID 35526563